EC 3.1.8.1: aryldialkylphosphatase (BRENDA) (part 14 of 28)
Reaction: An aryl dialkyl phosphate + H2O = dialkyl phosphate + an aryl alcohol

kcat/KM:
- 0.0000983 mM-1 s-1 for demeton-S (at 35°C, pH 7.2); Geobacillus stearothermophilus [Hawwa 2009]
- 0.00083 mM-1 s-1 for cyclosarin (in 50 mM Tris-HCl buffer, 10 mM CaCl2, pH 7.4); Homo sapiens [Otto 2010]
- 0.00094 mM-1 s-1 for 4-acetylphenyl cyclohexyl (S)-methylphosphonate (mutant enzyme G60A, in 50 mM CHES (pH 9.0), at 30°C); Homo sapiens [Tsai 2010]
- 0.0011 mM-1 s-1 for 4-acetylphenyl (2S)-3,3-dimethylbutan-2-yl (S)-methylphosphonate (mutant enzyme G60A, in 50 mM CHES (pH 9.0), at 30°C); Homo sapiens [Tsai 2010]
- 0.00186 mM-1 s-1 for ethyl-paraoxon (pH 8.0, 70°C); Vulcanisaeta moutnovskia [Hiblot 2015]
- 0.003 mM-1 s-1 for 4-acetylphenyl (2R)-3,3-dimethylbutan-2-yl (R)-methylphosphonate (mutant enzyme G60A, in 50 mM CHES (pH 9.0), at 30°C); Homo sapiens [Tsai 2010]
- 0.0032 mM-1 s-1 for 4-acetylphenyl (2S)-3,3-dimethylbutan-2-yl (S)-methylphosphonate (wild type enzyme, in 50 mM CHES (pH 9.0), at 30°C); Homo sapiens [Tsai 2010]
- 0.00486 mM-1 s-1 for S-(2-[di(propan-2-yl)amino]ethyl)O-ethyl methylphosphonothioate (expression mutant A80V/I106V/F132D/K185R/D208G/H257W/I274N/S308L/R319S, pH 8.5, temperature not specified in the publication); Flavobacterium sp. [Jeong 2014]
- 0.0056 mM-1 s-1 for malathion (25°C, pH 9.0); Saccharolobus solfataricus [Hiblot 2012b]
- 0.0067 mM-1 s-1 for 4-acetylphenyl (2S)-3,3-dimethylbutan-2-yl (S)-methylphosphonate (mutant enzyme S308G, in 50 mM CHES (pH 9.0), at 30°C); Homo sapiens [Tsai 2010]
- 0.0091 mM-1 s-1 for methyl parathion (25°C, pH 9.0); Saccharolobus solfataricus [Hiblot 2012b]
- 0.016 mM-1 s-1 for 4-acetylphenyl (2R)-3,3-dimethylbutan-2-yl (S)-methylphosphonate (mutant enzyme H275Y/L303T, in 50 mM CHES (pH 9.0), at 30°C); Homo sapiens [Tsai 2010]
- 0.021 mM-1 s-1 for 4-acetylphenyl cyclohexyl (S)-methylphosphonate (wild type enzyme, in 50 mM CHES (pH 9.0), at 30°C); Homo sapiens [Tsai 2010]
- 0.02167 mM-1 s-1 for paraoxon (PON1/human phosphate binding protein (1:1), in 50 mM Tris buffer, 1 mM NaCl, pH 8.0 at 25°C); Homo sapiens [Renault 2010]
- 0.0249 mM-1 s-1 for S-(2-[di(propan-2-yl)amino]ethyl)O-ethyl methylphosphonothioate (mutant L271A/Y309A, pH 8.5, temperature not specified in the publication); Flavobacterium sp. [Jeong 2014]
- 0.029 mM-1 s-1 for methyl paraoxon (at 35°C, pH 9.0); Geobacillus stearothermophilus [Hawwa 2009]
- 0.036 mM-1 s-1 for methyl parathion (25°C, pH 9); Sulfolobus islandicus [Hiblot 2012a]
- 0.05467 mM-1 s-1 for ethyl paraoxon (at 35°C, pH 9.0); Geobacillus stearothermophilus [Hawwa 2009]
- 0.058 mM-1 s-1 for 4-acetylphenyl (2R)-3,3-dimethylbutan-2-yl (R)-methylphosphonate (mutant enzyme H275Y/L303T, in 50 mM CHES (pH 9.0), at 30°C); Homo sapiens [Tsai 2010]
- 0.099 mM-1 s-1 for 4-acetylphenyl 2-methylpropyl (S)-methylphosphonate (mutant enzyme G60A, in 50 mM CHES (pH 9.0), at 30°C); Homo sapiens [Tsai 2010]
- 0.1 mM-1 s-1 for 4-acetylphenyl cyclohexyl (S)-methylphosphonate (mutant enzyme S308G, in 50 mM CHES (pH 9.0), at 30°C); Homo sapiens [Tsai 2010]
- 0.11 mM-1 s-1 for dimethyl-paraoxon (pH 8.0, 25°C, recombinant mutant H115W/R192I); Homo sapiens [Aggarwal 2016]
- 0.13 mM-1 s-1 for 4-acetylphenyl (2R)-3,3-dimethylbutan-2-yl (S)-methylphosphonate (mutant enzyme H254G/H257W/L303T, in 50 mM CHES (pH 9.0), at 30°C); Homo sapiens [Tsai 2010]
- 0.18 mM-1 s-1 for dimethyl-paraoxon (pH 8.0, 25°C, recombinant mutant H115W/R192S); Homo sapiens [Aggarwal 2016]
- 0.2 mM-1 s-1 for 4-acetylphenyl (2R)-3,3-dimethylbutan-2-yl (S)-methylphosphonate (wild type enzyme, in 50 mM CHES (pH 9.0), at 30°C); Homo sapiens [Tsai 2010]
- 0.2 mM-1 s-1 for diethyl-paraoxon (pH 10.5, 25°C, recombinant PON1 wild-type enzyme); Homo sapiens [Yun 2017]
- 0.2 mM-1 s-1 for O-ethyl-S-[2-(diisopropylamino)ethyl]-methylphosphonothioic acid (in 50 mM Tris-HCl buffer, 10 mM CaCl2, pH 7.4); Homo sapiens [Otto 2010]
- 0.2 mM-1 s-1 for O-isobutyl-S-[2-(diethylamino)ethyl]methylphosphonothioic acid (in 50 mM Tris-HCl buffer, 10 mM CaCl2, pH 7.4); Homo sapiens [Otto 2010]
- 0.22 mM-1 s-1 for 4-acetylphenyl (2R)-3,3-dimethylbutan-2-yl (R)-methylphosphonate (mutant enzyme H254G/H257W/L303T, in 50 mM CHES (pH 9.0), at 30°C); Homo sapiens [Tsai 2010]
- 0.25 mM-1 s-1 for 4-acetylphenyl (2S)-3,3-dimethylbutan-2-yl (S)-methylphosphonate (mutant enzyme H275Y/L303T, in 50 mM CHES (pH 9.0), at 30°C); Homo sapiens [Tsai 2010]
- 0.25 mM-1 s-1 for 4-acetylphenyl cyclohexyl (R)-methylphosphonate (mutant enzyme H254G/H257W/L303T, in 50 mM CHES (pH 9.0), at 30°C); Homo sapiens [Tsai 2010]
- 0.25 mM-1 s-1 for dibutyl 3,3-difluorobutyl phosphate (pH 9.0, 25°C); Sphingobium sp. TCM1 [Bigley 2019]
- 0.25 mM-1 s-1 for diethyl-paraoxon (pH 10.5, 25°C, recombinant PON1-hFc fusion enzyme); Homo sapiens [Yun 2017]
- 0.26 mM-1 s-1 for paraoxon (25°C, pH not specified in the publication); Sulfolobus islandicus [Hiblot 2012a]
- 0.281 mM-1 s-1 for parathion (pH 8.3, 25°C); Sulfolobus acidocaldarius [Bzdrenga 2014]
- 0.283 mM-1 s-1 for SP-CMP (pH 8.0, 25°C, enzyme administered in mice in vivo); Homo sapiens [Ashani 2016]
- 0.3 mM-1 s-1 for paraoxon (in 50 mM Tris-HCl buffer, 10 mM CaCl2, pH 7.4); Homo sapiens [Otto 2010]
- 0.33 mM-1 s-1 for paraoxon (PON1/human phosphate binding protein (9:1), in 50 mM Tris buffer, 1 mM NaCl, pH 8.0 at 25°C); Homo sapiens [Renault 2010]
- 0.367 mM-1 s-1 for paraoxon (pH 8.0, 25°C, enzyme administered in rats in vivo); Homo sapiens [Ashani 2016]
- 0.367 mM-1 s-1 for parathion (pH 8.0, 25°C, enzyme administered in rats in vivo); Homo sapiens [Ashani 2016]
- 0.438 mM-1 s-1 for CMP-coumarin (pH 8.3, 25°C); Sulfolobus acidocaldarius [Bzdrenga 2014]
- 0.443 mM-1 s-1 for methyl paraoxon (pH 8.0, 70°C); Vulcanisaeta moutnovskia [Kallnik 2014]
- 0.49 mM-1 s-1 for 4-acetylphenyl (2R)-3,3-dimethylbutan-2-yl (S)-methylphosphonate (mutant enzyme S308G, in 50 mM CHES (pH 9.0), at 30°C); Homo sapiens [Tsai 2010]
- 0.52 mM-1 s-1 for paraoxon (25°C, pH 9.0); Saccharolobus solfataricus [Hiblot 2012b]
- 0.59 mM-1 s-1 for 4-acetylphenyl (2R)-3,3-dimethylbutan-2-yl (S)-methylphosphonate (mutant enzyme G60A, in 50 mM CHES (pH 9.0), at 30°C); Homo sapiens [Tsai 2010]
- 0.64 mM-1 s-1 for paraoxon (25°C, 0.01% SDS, pH not specified in the publication); Sulfolobus islandicus [Hiblot 2012a]
- 0.7 mM-1 s-1 for paraoxon (70°C, pH not specified in the publication); Sulfolobus islandicus [Hiblot 2012a]
- 0.7 mM-1 s-1 for paraoxon (wild-type, pH 8.0, 25°C); Homo sapiens [Bajaj 2014]
- 0.75 mM-1 s-1 for dimethyl-paraoxon (pH 8.0, 25°C, recombinant wild-type enzyme); Homo sapiens [Aggarwal 2016]
- 0.767 mM-1 s-1 for Tabun (pH 8.0, 25°C, enzyme administered in mice in vivo); Pseudomonas sp. [Ashani 2016]
- 0.867 mM-1 s-1 for O,O-diethyl fluorophosphate (pH 8.0, 25°C, enzyme administered in mice in vivo); Pseudomonas sp. [Ashani 2016]
- 0.87 mM-1 s-1 for paraoxon (25°C, pH not specified in the publication, mutant enzyme Y34Q); Sulfolobus islandicus [Hiblot 2012a]
- 0.9 mM-1 s-1 for dibutyl 2,2,3,3-tetrafluorobutyl phosphate (pH 9.0, 25°C); Sphingobium sp. TCM1 [Bigley 2019]
- 0.91 mM-1 s-1 for diethyl 4-nitrophenyl phosphate (pH 9.0, 75°C); Sulfolobus acidocaldarius [Porzio 2007]
- 0.97 mM-1 s-1 for paraoxon (pH 8.0, 70°C); Saccharolobus solfataricus [Ng 2010]
- 1.05 mM-1 s-1 for SP-O-ethyl methylphosphonyl-3-cyano-7-hydroxy-4-methylcoumarin (wild-type, in 50 mM Tris buffer, 1 mM CaCl2, pH 8.0, 25°C); synthetic construct [Ashani 2010]
- 1.07 mM-1 s-1 for paraoxon (pH 8.0, 70°C, mutant enzyme W263Q); Saccharolobus solfataricus [Merone 2010]
- 1.1 mM-1 s-1 for dichlorvos (pH 8.0, 37°C, enzyme administered in monkeys in vivo); Agrobacterium tumefaciens [Ashani 2016]
- 1.1 mM-1 s-1 for methyl paraoxon (pH 8.3, 25°C); Sulfolobus acidocaldarius [Bzdrenga 2014]
- 1.1 mM-1 s-1 for parathion (pH 8.0, 25°C, enzyme administered in rats in vivo); Agrobacterium tumefaciens [Ashani 2016]
- 1.11 mM-1 s-1 for paraoxon (isozyme 192Q, in 100 mM Tris-HCl (pH 8.5), 1 mM CaCl2, 37°C); Homo sapiens [Bayrak 2011]
- 1.16 mM-1 s-1 for 4-acetylphenyl cyclohexyl methyl (R)-phosphate (pH 8.5, 30°C); Sphingobium sp. TCM1 [Bigley 2018]
- 1.2 mM-1 s-1 for ethyl paraoxon (at pH 8.0 and 23°C); Saccharolobus solfataricus [Remy 2016]
- 1.22 mM-1 s-1 for paraoxon (70°C, pH 9.0); Saccharolobus solfataricus [Hiblot 2012b]
- 1.264 mM-1 s-1 for (S)-[2-[di(propan-2-yl)amino]ethyl] O,O-diethyl phosphorothioate (pH 9.0, 30°C, recombinant wild-type enzyme); Brevundimonas diminuta [Bigley 2015]
- 1.27 mM-1 s-1 for methyl paraoxon (25°C, pH 9.0); Saccharolobus solfataricus [Hiblot 2012b]
- 1.3 mM-1 s-1 for 4-acetylphenyl (2R)-3,3-dimethylbutan-2-yl (R)-methylphosphonate (wild type enzyme, in 50 mM CHES (pH 9.0), at 30°C); Homo sapiens [Tsai 2010]
- 1.3 mM-1 s-1 for paraoxon (25°C, pH not specified in the publication, mutant enzyme E14K/Y34Q); Sulfolobus islandicus [Hiblot 2012a]
- 1.4 mM-1 s-1 for ethyl paraoxon (with 50% (v/v) glycerol, at pH 8.0 and -18°C); Saccharolobus solfataricus [Remy 2016]
- 1.4 mM-1 s-1 for methyl paraoxon (25°C, pH 9, mutant enzyme E14K/Y34Q); Sulfolobus islandicus [Hiblot 2012a]
- 1.45 mM-1 s-1 for 4-carbamoylphenyl diethyl phosphate (pH and temperature not specified in the publication); Sphingobium sp. TCM1 [Bigley 2019]
- 1.5 mM-1 s-1 for 4-acetylphenyl 2-methylpropyl (R)-methylphosphonate (mutant enzyme H254G/H257W/L303T, in 50 mM CHES (pH 9.0), at 30°C); Homo sapiens [Tsai 2010]
- 1.5 mM-1 s-1 for 4-acetylphenyl ethyl (R)-methylphosphonate (mutant enzyme H254G/H257W/L303T, in 50 mM CHES (pH 9.0), at 30°C); Homo sapiens [Tsai 2010]
- 1.53 mM-1 s-1 for paraoxon (recombinant PON1, in 50 mM Tris buffer, 1 mM NaCl, pH 8.0 at 25°C); synthetic construct [Renault 2010]
- 1.6 mM-1 s-1 for methyl paraoxon (25°C, pH 9, mutant enzyme Y34Q); Sulfolobus islandicus [Hiblot 2012a]
- 1.63 mM-1 s-1 for demeton-S methyl (wild type enzyme, in 50 mM HEPES buffer, pH 7.5, at pH, 25°C); Flavobacterium sp. [Schofield 2010]
- 1.7 mM-1 s-1 for 4-acetylphenyl (2S)-3,3-dimethylbutan-2-yl (S)-methylphosphonate (mutant enzyme H254G/H257W/L303T, in 50 mM CHES (pH 9.0), at 30°C); Homo sapiens [Tsai 2010]
- 1.8 mM-1 s-1 for 4-acetylphenyl propan-2-yl (R)-methylphosphonate (mutant enzyme H254G/H257W/L303T, in 50 mM CHES (pH 9.0), at 30°C); Homo sapiens [Tsai 2010]
- 1.8 mM-1 s-1 for diethyl paraoxon (in 20 mM Tris-HCl buffer, pH 7.4, 1 mM CaCl2, temperature not specified in the publication); Oryctolagus cuniculus [Valiyaveettil 2011b]
- 1.88 mM-1 s-1 for malathion (25°C, pH 9); Sulfolobus islandicus [Hiblot 2012a]
- 1.9 mM-1 s-1 for 4-acetylphenyl cyclohexyl (R)-methylphosphonate (mutant enzyme H275Y/L303T, in 50 mM CHES (pH 9.0), at 30°C); Homo sapiens [Tsai 2010]
- 1.97 mM-1 s-1 for demeton-S methyl (mutant enzyme G60V/A80V/I106V/F132D/K185R/D208G/H257W/I274N/R319S, in 50 mM HEPES buffer, pH 7.5, at pH, 25°C); Flavobacterium sp. [Schofield 2010]
- 10.7 mM-1 s-1 for paraoxon (mutant H115W/R192K, pH 8.0, 25°C); Homo sapiens [Bajaj 2014]
- 100 mM-1 s-1 for diethyl 4-nitrophenyl phosphate (pH and temperature not specified in the publication); Sphingobium sp. TCM1 [Bigley 2019]
- 1000 mM-1 s-1 for paraoxon (Co2+-PTE mutant H123A, at pH 8.5 and 30°C); Brevundimonas diminuta [Carletti 2009]
- 10000 mM-1 s-1 for paraoxon (Co2+-PTE, at pH 8.5 and 30°C); Brevundimonas diminuta [Carletti 2009]
- 102 mM-1 s-1 for methyl paraoxon (pH 8.5, 70°C, Mn2+-containing enzyme); Sulfolobus acidocaldarius [Porzio 2013]
- 103.28 mM-1 s-1 for methyl 4-nitrophenyl phenyl (R)-phosphate (pH 8.5, 30°C); Sphingobium sp. TCM1 [Bigley 2018]
- 109.4 mM-1 s-1 for malathion (mutant enzyme A80V/I106V/F132D/K185R/D208G/H257W/I274N/S308L/R319S, in 50 mM HEPES buffer, pH 7.5, at pH, 25°C); Flavobacterium sp. [Schofield 2010]
- 11.071 mM-1 s-1 for (S)-[2-[di(propan-2-yl)amino]ethyl] O,O-diethyl phosphorothioate (pH 9.0, 30°C, recombinant mutant I106G/F132V/H254Q/H257F/S308L); Brevundimonas diminuta [Bigley 2015]
- 11.89 mM-1 s-1 for dimethyl-paraoxon (pH 8.0, 25°C, recombinant mutant H115W/R192K); Homo sapiens [Aggarwal 2016]
- 11.97 mM-1 s-1 for dimethyl 4-nitrophenyl phosphate (pH 8.5, 30°C); Sphingobium sp. TCM1 [Bigley 2018]
- 110 mM-1 s-1 for 4-acetylphenyl propan-2-yl (R)-methylphosphonate (mutant enzyme S308G, in 50 mM CHES (pH 9.0), at 30°C); Homo sapiens [Tsai 2010]
- 110 mM-1 s-1 for 4-acetylphenyl propan-2-yl (S)-methylphosphonate (mutant enzyme H275Y/L303T, in 50 mM CHES (pH 9.0), at 30°C); Homo sapiens [Tsai 2010]
- 110.5 mM-1 s-1 for 4-acetylphenyl (S)-2-methylpropyl methylphosphonate (pH 9.0, 30°C, recombinant mutant I106C/F132V/H254Q/H257F/S308L); Brevundimonas diminuta [Bigley 2015]
- 112 mM-1 s-1 for 4-acetylphenyl (S)-2-methylpropyl methylphosphonate (pH 9.0, 30°C, recombinant mutant I106C/F132V/H254Q/H257Y/A270V/L272M/I274N/S308L); Brevundimonas diminuta [Bigley 2015]
- 112.5 mM-1 s-1 for methyl bis(4-nitrophenyl) phosphate (pH 8.5, 30°C); Sphingobium sp. TCM1 [Bigley 2018]
- 11806 mM-1 s-1 for diethyl-paraoxon (pH 9.0, 30°C, recombinant mutant I106C/F132V/H254Q/H257Y/A270V/L272M/I274N/S308L); Brevundimonas diminuta [Bigley 2015]
- 1200 mM-1 s-1 for 4-acetylphenyl ethyl (S)-methylphosphonate (wild type enzyme, in 50 mM CHES (pH 9.0), at 30°C); Homo sapiens [Tsai 2010]
- 12222 mM-1 s-1 for diethyl-paraoxon (pH 9.0, 30°C, recombinant mutant F132V/H254Q/H257F/S308L); Brevundimonas diminuta [Bigley 2015]
- 124.3 mM-1 s-1 for 4-acetylphenyl (R)-2-methylpropyl methylphosphonate (pH 9.0, 30°C, recombinant mutant I106G/F132V/H254Q/H257F/S308L); Brevundimonas diminuta [Bigley 2015]
- 13 mM-1 s-1 for 4-acetylphenyl 2-methylpropyl (R)-methylphosphonate (mutant enzyme H275Y/L303T, in 50 mM CHES (pH 9.0), at 30°C); Homo sapiens [Tsai 2010]
- 13.6 mM-1 s-1 for SP-O-n-propyl methylphosphonyl-3-cyano-7-hydroxy-4-methylcoumarin (wild-type, in 50 mM Tris buffer, 1 mM CaCl2, pH 8.0, 25°C); synthetic construct [Ashani 2010]
- 130 mM-1 s-1 for 4-acetylphenyl ethyl (S)-methylphosphonate (mutant enzyme G60A, in 50 mM CHES (pH 9.0), at 30°C); Homo sapiens [Tsai 2010]
- 138.8 mM-1 s-1 for diethyl 4-cyanophenyl phosphate (pH and temperature not specified in the publication); Sphingobium sp. TCM1 [Bigley 2019]
- 14.571 mM-1 s-1 for (S)-[2-[di(propan-2-yl)amino]ethyl] O,O-diethyl phosphorothioate (pH 9.0, 30°C, recombinant mutant A80V/F132V/K185R/H254Q/H257Y/I274N); Brevundimonas diminuta [Bigley 2015]
- 140 mM-1 s-1 for paraoxon (Co2+-PTE mutant H123I, at pH 8.5 and 30°C); Brevundimonas diminuta [Carletti 2009]
- 14239 mM-1 s-1 for diethyl-paraoxon (pH 9.0, 30°C, recombinant mutant I106C/F132V/H254Q/H257Y/A270V/L272M/I274N/S308L/Y309F); Brevundimonas diminuta [Bigley 2015]
- 143.5 mM-1 s-1 for 4-acetylphenyl (S)-2-methylpropyl methylphosphonate (pH 9.0, 30°C, recombinant mutant A80V/I106C/F132V/K185R/H254Q/H257Y/I274N/S308L); Brevundimonas diminuta [Bigley 2015]
- 14500 mM-1 s-1 for diethyl-paraoxon (pH 9.0, 30°C, recombinant mutant A80V/F132V/K185R/H254Q/H257Y/I274N/S308L); Brevundimonas diminuta [Bigley 2015]
- 150 mM-1 s-1 for 4-acetylphenyl ethyl (S)-methylphosphonate (mutant enzyme S308G, in 50 mM CHES (pH 9.0), at 30°C); Homo sapiens [Tsai 2010]
- 151.16 mM-1 s-1 for diethylumbelliferyl phosphate (pH 7.5, 25°C, recombinant mutant enzyme G137D); Lucilia cuprina [Mabbitt 2016]
- 154.9 mM-1 s-1 for malathion (mutant enzyme G60V/A80V/I106V/F132D/K185R/D208G/H257W/I274N/F306V/R319S, in 50 mM HEPES buffer, pH 7.5, at pH, 25°C); Flavobacterium sp. [Schofield 2010]
- 158.3 mM-1 s-1 for 4-acetylphenyl (R)-2-methylpropyl methylphosphonate (pH 9.0, 30°C, recombinant mutant H254Q/H257F); Brevundimonas diminuta [Bigley 2015]
- 16 mM-1 s-1 for 4-acetylphenyl cyclohexyl (R)-methylphosphonate (wild type enzyme, in 50 mM CHES (pH 9.0), at 30°C); Homo sapiens [Tsai 2010]
- 16.15 mM-1 s-1 for diethyl 2-fluorophenyl phosphate (pH and temperature not specified in the publication); Sphingobium sp. TCM1 [Bigley 2019]
- 160 mM-1 s-1 for 4-acetylphenyl ethyl (S)-methylphosphonate (mutant enzyme H275Y/L303T, in 50 mM CHES (pH 9.0), at 30°C); Homo sapiens [Tsai 2010]
- 162.9 mM-1 s-1 for 4-acetylphenyl (R)-2-methylpropyl methylphosphonate (pH 9.0, 30°C, recombinant mutant I106C/F132V/H254Q/H257Y/A270V/L272M/I274N/S308L); Brevundimonas diminuta [Bigley 2015]
- 16515 mM-1 s-1 for diethyl-paraoxon (pH 9.0, 30°C, recombinant mutant I106G/F132V/H254Q/H257Y/A270V/L272M/I274N/S308L); Brevundimonas diminuta [Bigley 2015]
- 166.67 mM-1 s-1 for 4-acetylphenyl (S)-2-methylpropyl methylphosphonate (pH 9.0, 30°C, recombinant mutant I106G/F132V/H254Q/H257F); Brevundimonas diminuta [Bigley 2015]
- 17.1 mM-1 s-1 for 4-acetylphenyl (S)-2-methylpropyl methylphosphonate (pH 9.0, 30°C, recombinant mutant A80V/F132V/K185R/H254Q/H257Y/I274N/S308L); Brevundimonas diminuta [Bigley 2015]
- 18.19 mM-1 s-1 for diethyl-paraoxon (recombinant enzyme mutant C258L/I261F/W263A, pH 8.5, 25°C); Saccharolobus solfataricus [Del Giudice 2016]
- 180 mM-1 s-1 for 4-acetylphenyl (S)-2-methylpropyl methylphosphonate (pH 9.0, 30°C, recombinant mutant I106G/F132V/H254Q/H257F/S308L); Brevundimonas diminuta [Bigley 2015]
- 180 mM-1 s-1 for 4-acetylphenyl 2-methylpropyl (R)-methylphosphonate (mutant enzyme S308G, in 50 mM CHES (pH 9.0), at 30°C); Homo sapiens [Tsai 2010]
- 180 mM-1 s-1 for 4-acetylphenyl 2-methylpropyl (S)-methylphosphonate (mutant enzyme H254G/H257W/L303T, in 50 mM CHES (pH 9.0), at 30°C); Homo sapiens [Tsai 2010]
- 19 mM-1 s-1 for (S)-[2-[di(propan-2-yl)amino]ethyl] O,O-diethyl phosphorothioate (pH 9.0, 30°C, recombinant mutant F132V/H254Q/H257F); Brevundimonas diminuta [Bigley 2015]
- 19.08 mM-1 s-1 for demeton-S methyl (mutant enzyme A80V/I106V/F132D/K185R/D208G/H257W/I274N/R319S, in 50 mM HEPES buffer, pH 7.5, at pH, 25°C); Flavobacterium sp. [Schofield 2010]
- 19.83 mM-1 s-1 for malathion (mutant enzyme A80V/I106V/F132D/K185R/D208G/H257W/I274N/R319S, in 50 mM HEPES buffer, pH 7.5, at pH, 25°C); Flavobacterium sp. [Schofield 2010]
- 1920 mM-1 s-1 for diethyl-paraoxon (pH 9.0, 30°C, recombinant mutant I106G/F132V/H254Q/H257F); Brevundimonas diminuta [Bigley 2015]
- 19434 mM-1 s-1 for diethyl-paraoxon (pH 9.0, 30°C, recombinant mutant A80V/I106C/F132V/K185R/H254Q/H257Y/I274N/S308L); Brevundimonas diminuta [Bigley 2015]
- 2.17 mM-1 s-1 for methyl 4-nitrophenyl propan-2-yl (R)-phosphate (pH 8.5, 30°C); Sphingobium sp. TCM1 [Bigley 2018]
- 2.2 mM-1 s-1 for paraoxon (pH 8.0, 70°C, mutant enzyme Y97W/W263Q); Saccharolobus solfataricus [Merone 2010]
- 2.3 mM-1 s-1 for 4-acetylphenyl (2R)-3,3-dimethylbutan-2-yl (R)-methylphosphonate (mutant enzyme S308G, in 50 mM CHES (pH 9.0), at 30°C); Homo sapiens [Tsai 2010]
- 2.4 mM-1 s-1 for 4-acetylphenyl ethyl (R)-methylphosphonate (mutant enzyme H275Y/L303T, in 50 mM CHES (pH 9.0), at 30°C); Homo sapiens [Tsai 2010]
- 2.4 mM-1 s-1 for methyl 4-nitrophenyl phenyl (S)-phosphate (pH 8.5, 30°C); Sphingobium sp. TCM1 [Bigley 2018]
- 2.45 mM-1 s-1 for paraoxon (pH 8.0, 70°C, mutant enzyme W263F); Saccharolobus solfataricus [Merone 2010]
- 2.5 mM-1 s-1 for 4-acetylphenyl propan-2-yl (R)-methylphosphonate (mutant enzyme H275Y/L303T, in 50 mM CHES (pH 9.0), at 30°C); Homo sapiens [Tsai 2010]
- 2.5 mM-1 s-1 for diethyl 4-acetophenyl phosphate (pH and temperature not specified in the publication); Sphingobium sp. TCM1 [Bigley 2019]
- 20.94 mM-1 s-1 for cyclohexyl methyl 4-nitrophenyl (S)-phosphate (pH 8.5, 30°C); Sphingobium sp. TCM1 [Bigley 2018]
- 20727 mM-1 s-1 for diethyl-paraoxon (pH 9.0, 30°C, recombinant mutant I106G/F132V/H254Q/H257F/S308L); Brevundimonas diminuta [Bigley 2015]
- 21 mM-1 s-1 for 4-acetylphenyl cyclohexyl (R)-methylphosphonate (mutant enzyme G60A, in 50 mM CHES (pH 9.0), at 30°C); Homo sapiens [Tsai 2010]
- 21.053 mM-1 s-1 for (S)-[2-[di(propan-2-yl)amino]ethyl] O,O-diethyl phosphorothioate (pH 9.0, 30°C, recombinant mutant I106C/F132V/H254Q/H257F/S308L); Brevundimonas diminuta [Bigley 2015]
- 21.4 mM-1 s-1 for 4-acetylphenyl (R)-2-methylpropyl methylphosphonate (pH 9.0, 30°C, recombinant mutant A80V/I106C/F132V/K185R/H254Q/H257Y/I274N); Brevundimonas diminuta [Bigley 2015]
- 21.539 mM-1 s-1 for (S)-[2-[di(propan-2-yl)amino]ethyl] O,O-diethyl phosphorothioate (pH 9.0, 30°C, recombinant mutant F132V/H254Q/H257F/S308L); Brevundimonas diminuta [Bigley 2015]
- 21239 mM-1 s-1 for diethyl-paraoxon (pH 9.0, 30°C, recombinant mutant A80V/I106G/F132V/K185R/H254Q/H257Y/I274N/S308L); Brevundimonas diminuta [Bigley 2015]
- 220 mM-1 s-1 for 4-acetylphenyl ethyl (S)-methylphosphonate (mutant enzyme H254G/H257W/L303T, in 50 mM CHES (pH 9.0), at 30°C); Homo sapiens [Tsai 2010]
- 23.33 mM-1 s-1 for paraoxon (pH 8.0, 38°C, enzyme administered in mice in vivo); Pseudomonas sp. [Ashani 2016]
- 25 mM-1 s-1 for 4-acetylphenyl (R)-2-methylpropyl methylphosphonate (pH 9.0, 30°C, recombinant mutant I106G/F132V/H254Q/H257F); Brevundimonas diminuta [Bigley 2015]
- 25 mM-1 s-1 for ethyl paraoxon (at pH 8.0 and 70°C); Saccharolobus solfataricus [Remy 2016]
- 25 mM-1 s-1 for SP-O-n-propyl methylphosphonyl-3-cyano-7-hydroxy-4-methylcoumarin (mutant H115W, in 50 mM Tris buffer, 1 mM CaCl2, pH 8.0, 25°C); synthetic construct [Ashani 2010]
- 25.8 mM-1 s-1 for diethyl 4-formylphenyl phosphate (pH and temperature not specified in the publication); Sphingobium sp. TCM1 [Bigley 2019]
- 255.6 mM-1 s-1 for 4-acetylphenyl (R)-2-methylpropyl methylphosphonate (pH 9.0, 30°C, recombinant mutant I106C/F132V/H254Q/H257F/S308L); Brevundimonas diminuta [Bigley 2015]
- 26.6 mM-1 s-1 for paraoxon (pH 8.5, 70°C, Mn2+-containing enzyme); Sulfolobus acidocaldarius [Porzio 2013]
- 27 mM-1 s-1 for 4-acetylphenyl propan-2-yl (S)-methylphosphonate (wild type enzyme, in 50 mM CHES (pH 9.0), at 30°C); Homo sapiens [Tsai 2010]
- 27531 mM-1 s-1 for diethyl-paraoxon (pH 9.0, 30°C, recombinant wild-type enzyme); Brevundimonas diminuta [Bigley 2015]
- 28 mM-1 s-1 for 4-acetylphenyl cyclohexyl (R)-methylphosphonate (mutant enzyme S308G, in 50 mM CHES (pH 9.0), at 30°C); Homo sapiens [Tsai 2010]
- 28 mM-1 s-1 for 4-acetylphenyl cyclohexyl (S)-methylphosphonate (mutant enzyme H254G/H257W/L303T, in 50 mM CHES (pH 9.0), at 30°C); Homo sapiens [Tsai 2010]
- 28.75 mM-1 s-1 for (S)-[2-[di(propan-2-yl)amino]ethyl] O,O-diethyl phosphorothioate (pH 9.0, 30°C, recombinant mutant A80V/I106C/F132V/K185R/H254Q/H257Y/I274N/S308L); Brevundimonas diminuta [Bigley 2015]
- 290 mM-1 s-1 for 4-acetylphenyl (S)-2-methylpropyl methylphosphonate (pH 9.0, 30°C, recombinant mutant H254Q/H257F); Brevundimonas diminuta [Bigley 2015]
- 294.4 mM-1 s-1 for 4-acetylphenyl (S)-2-methylpropyl methylphosphonate (pH 9.0, 30°C, recombinant mutant A80V/I106C/F132V/K185R/H254Q/H257Y/I274N); Brevundimonas diminuta [Bigley 2015]
- 3.05 mM-1 s-1 for paraoxon (pH 8.0, 70°C, mutant enzyme Y97W/I98F/I261F); Saccharolobus solfataricus [Merone 2010]
- 3.1 mM-1 s-1 for 4-acetylphenyl propan-2-yl (S)-methylphosphonate (mutant enzyme S308G, in 50 mM CHES (pH 9.0), at 30°C); Homo sapiens [Tsai 2010]
- 3.17 mM-1 s-1 for 4-acetylphenyl cyclohexyl methyl (S)-phosphate (pH 8.5, 30°C); Sphingobium sp. TCM1 [Bigley 2018]
- 3.2 mM-1 s-1 for methyl 4-[(diethoxyphosphoryl)oxy]benzoate (pH and temperature not specified in the publication); Sphingobium sp. TCM1 [Bigley 2019]
- 3.23 mM-1 s-1 for dimethyl-paraoxon (pH 8.0, 25°C, recombinant mutant H115W/R192W); Homo sapiens [Aggarwal 2016]
- 3.27 mM-1 s-1 for dibutyl 2,2,3,3-tetrafluorobutyl phosphate (pH 9.0, 25°C); Sphingobium sp. TCM1 [Bigley 2019]
- 3.5 mM-1 s-1 for demeton-S methyl (mutant enzyme G60V/A80V/I106V/F132D/K185R/D208G/H257W/I274N/F306V/R319S, in 50 mM HEPES buffer, pH 7.5, at pH, 25°C); Flavobacterium sp. [Schofield 2010]
- 3.67 mM-1 s-1 for paraoxon (isozyme 192R, in 100 mM Tris-HCl (pH 8.5), 1 mM CaCl2, 37°C); Homo sapiens [Bayrak 2011]
- 3.75 mM-1 s-1 for paraoxon (pH 8.0, 70°C, wild-type enzyme); Saccharolobus solfataricus [Merone 2010]
- 30 mM-1 s-1 for (S)-[2-[di(propan-2-yl)amino]ethyl] O,O-diethyl phosphorothioate (pH 9.0, 30°C, recombinant mutant I106C/F132V/H254Q/H257Y/A270V/L272M/I274N/S308L/Y309F); Brevundimonas diminuta [Bigley 2015]
- 30.137 mM-1 s-1 for (S)-[2-[di(propan-2-yl)amino]ethyl] O,O-diethyl phosphorothioate (pH 9.0, 30°C, recombinant mutant A80V/F132V/K185R/H254Q/H257Y/I274N/S308L); Brevundimonas diminuta [Bigley 2015]
- 300 mM-1 s-1 for diethyl 3-fluorophenyl phosphate (pH and temperature not specified in the publication); Sphingobium sp. TCM1 [Bigley 2019]
- 31.4 mM-1 s-1 for dibutyl phenyl phosphate (pH and temperature not specified in the publication); Sphingobium sp. TCM1 [Bigley 2019]
- 313 mM-1 s-1 for 4-acetylphenyl (R)-2-methylpropyl methylphosphonate (pH 9.0, 30°C, recombinant mutant A80V/I106C/F132V/K185R/H254Q/H257Y/I274N/S308L); Brevundimonas diminuta [Bigley 2015]
- 32.7 mM-1 s-1 for 4-acetylphenyl (R)-2-methylpropyl methylphosphonate (pH 9.0, 30°C, recombinant mutant A80V/I106G/F132V/K185R/H254Q/H257Y/I274N/S308L); Brevundimonas diminuta [Bigley 2015]
- 33.3 mM-1 s-1 for diethyl 2,4-difluorophenyl phosphate (pH and temperature not specified in the publication); Sphingobium sp. TCM1 [Bigley 2019]
- 333.3 mM-1 s-1 for 4-acetylphenyl (R)-2-methylpropyl methylphosphonate (pH 9.0, 30°C, recombinant mutant F132V/H254Q/H257F/S308L); Brevundimonas diminuta [Bigley 2015]
- 34 mM-1 s-1 for 4-acetylphenyl (S)-2-methylpropyl methylphosphonate (pH 9.0, 30°C, recombinant mutant A80V/F132V/K185R/H254Q/H257Y/I274N); Brevundimonas diminuta [Bigley 2015]
- 34 mM-1 s-1 for 4-acetylphenyl 2-methylpropyl (S)-methylphosphonate (wild type enzyme, in 50 mM CHES (pH 9.0), at 30°C); Homo sapiens [Tsai 2010]
- 34.375 mM-1 s-1 for 4-acetylphenyl (R)-2-methylpropyl methylphosphonate (pH 9.0, 30°C, recombinant mutant A80V/F132V/K185R/H254Q/H257Y/I274N/S308L); Brevundimonas diminuta [Bigley 2015]
- 363.04 mM-1 s-1 for diethyl pentafluoro-phenyl phosphate (pH and temperature not specified in the publication); Sphingobium sp. TCM1 [Bigley 2019]
- 38.5 mM-1 s-1 for 4-acetylphenyl (S)-2-methylpropyl methylphosphonate (pH 9.0, 30°C, recombinant mutant A80V/I106C/F132V/K185R/H254Q/H257Y/I274N); Brevundimonas diminuta [Bigley 2015]
- 4.0625 mM-1 s-1 for (S)-[2-[di(propan-2-yl)amino]ethyl] O,O-diethyl phosphorothioate (pH 9.0, 30°C, recombinant mutant I106C/F132V/H254Q/H257F); Brevundimonas diminuta [Bigley 2015]
- 4.26 mM-1 s-1 for methyl paraoxon (25°C, pH 9, wild-type enzyme); Sulfolobus islandicus [Hiblot 2012a]
- 4.357 mM-1 s-1 for (S)-[2-[di(propan-2-yl)amino]ethyl] O,O-diethyl phosphorothioate (pH 9.0, 30°C, recombinant mutant H254Q/H257F); Brevundimonas diminuta [Bigley 2015]
- 4.5 mM-1 s-1 for paraoxon (25°C, pH not specified in the publication, mutant enzyme E14K); Sulfolobus islandicus [Hiblot 2012a]
- 4.6 mM-1 s-1 for paraoxon (mutant H115W/R192Q, pH 8.0, 25°C); Homo sapiens [Bajaj 2014]
- 4.94 mM-1 s-1 for O,O,S-tributyl phosphorothioate (pH 9.0, 25°C); Sphingobium sp. TCM1 [Bigley 2019]
- 40.23 mM-1 s-1 for demeton-S methyl (mutant enzyme A80V/I106V/F132D/K185R/D208G/H257W/I274N/S308L/R319S, in 50 mM HEPES buffer, pH 7.5, at pH, 25°C); Flavobacterium sp. [Schofield 2010]
- 42.37 mM-1 s-1 for cyclohexyl ethyl 4-nitrophenyl (R)-phosphate (pH 8.5, 30°C); Sphingobium sp. TCM1 [Bigley 2018]
- 42.6 mM-1 s-1 for 4-acetylphenyl (S)-2-methylpropyl methylphosphonate (pH 9.0, 30°C, recombinant mutant I106C/F132V/H254Q/H257F); Brevundimonas diminuta [Bigley 2015]
- 428 mM-1 s-1 for diethyl 3-fluoro-4-nitrophenyl phosphate (pH and temperature not specified in the publication); Sphingobium sp. TCM1 [Bigley 2019]
- 44.8 mM-1 s-1 for diethyl-paraoxon (recombinant enzyme mutant C258L/I261F/W263A, pH 8.5, 65°C); Saccharolobus solfataricus [Del Giudice 2016]
- 4700 mM-1 s-1 for paraoxon (Co2+-PTE mutant H123N, at pH 8.5 and 30°C); Brevundimonas diminuta [Carletti 2009]
- 48.75 mM-1 s-1 for diethyl 4-fluorophenyl phosphate (pH and temperature not specified in the publication); Sphingobium sp. TCM1 [Bigley 2019]
- 49.4 mM-1 s-1 for 4-acetylphenyl (R)-2-methylpropyl methylphosphonate (pH 9.0, 30°C, recombinant wild-type enzyme); Brevundimonas diminuta [Bigley 2015]
- 49.54 mM-1 s-1 for malathion (mutant enzyme G60V/A80V/I106V/F132D/K185R/D208G/H257W/I274N/R319S, in 50 mM HEPES buffer, pH 7.5, at pH, 25°C); Flavobacterium sp. [Schofield 2010]
- 490 mM-1 s-1 for 4-acetylphenyl ethyl (R)-methylphosphonate (wild type enzyme, in 50 mM CHES (pH 9.0), at 30°C); Homo sapiens [Tsai 2010]
- 4925 mM-1 s-1 for diethyl-paraoxon (pH 9.0, 30°C, recombinant mutant I106C/F132V/H254Q/H257F); Brevundimonas diminuta [Bigley 2015]
- 5.375 mM-1 s-1 for (S)-[2-[di(propan-2-yl)amino]ethyl] O,O-diethyl phosphorothioate (pH 9.0, 30°C, recombinant mutant A80V/I106C/F132V/K185R/H254Q/H257Y/I274N); Brevundimonas diminuta [Bigley 2015]
- 5.4 mM-1 s-1 for paraoxon (pH 8.0, 70°C, mutant enzyme Y97W/I261F); Saccharolobus solfataricus [Merone 2010]
- 5.45 mM-1 s-1 for cyclohexyl methyl 4-nitrophenyl (R)-phosphate (pH 8.5, 30°C); Sphingobium sp. TCM1 [Bigley 2018]
- 5.55 mM-1 s-1 for 4-acetylphenyl (S)-2-methylpropyl methylphosphonate (pH 9.0, 30°C, recombinant wild-type enzyme); Brevundimonas diminuta [Bigley 2015]
- 5.57 mM-1 s-1 for methyl paraoxon (pH 9.0, 75°C); Sulfolobus acidocaldarius [Porzio 2007]
- 5.68 mM-1 s-1 for diethyl 4-methoxyphenyl phosphate (pH and temperature not specified in the publication); Sphingobium sp. TCM1 [Bigley 2019]
- 5.8 mM-1 s-1 for 4-acetylphenyl cyclohexyl (S)-methylphosphonate (mutant enzyme H275Y/L303T, in 50 mM CHES (pH 9.0), at 30°C); Homo sapiens [Tsai 2010]
- 5.81 mM-1 s-1 for dibutyl 4-acetophenyl phosphate (pH and temperature not specified in the publication); Sphingobium sp. TCM1 [Bigley 2019]
- 5.9 mM-1 s-1 for 4-acetylphenyl propan-2-yl (S)-methylphosphonate (mutant enzyme H254G/H257W/L303T, in 50 mM CHES (pH 9.0), at 30°C); Homo sapiens [Tsai 2010]
- 50 mM-1 s-1 for dibutyl 4-nitrophenyl phosphate (pH and temperature not specified in the publication); Sphingobium sp. TCM1 [Bigley 2019]
- 5000 mM-1 s-1 for paraoxon (Zn2+-PTE, at pH 8.5 and 30°C); Brevundimonas diminuta [Carletti 2009]
- 51.85 mM-1 s-1 for cyclohexyl ethyl 4-nitrophenyl (S)-phosphate (pH 8.5, 30°C); Sphingobium sp. TCM1 [Bigley 2018]
- 520 mM-1 s-1 for 4-acetylphenyl ethyl (R)-methylphosphonate (mutant enzyme G60A, in 50 mM CHES (pH 9.0), at 30°C); Homo sapiens [Tsai 2010]
- 520 mM-1 s-1 for 4-acetylphenyl propan-2-yl (R)-methylphosphonate (mutant enzyme G60A, in 50 mM CHES (pH 9.0), at 30°C); Homo sapiens [Tsai 2010]
- 535.5 mM-1 s-1 for 4-acetylphenyl (S)-2-methylpropyl methylphosphonate (pH 9.0, 30°C, recombinant mutant I106G/F132V/H254Q/H257Y/A270V/L272M/I274N/S308L); Brevundimonas diminuta [Bigley 2015]
- 56.94 mM-1 s-1 for methyl 4-nitrophenyl propan-2-yl (S)-phosphate (pH 8.5, 30°C); Sphingobium sp. TCM1 [Bigley 2018]
- 580 mM-1 s-1 for 4-acetylphenyl propan-2-yl (R)-methylphosphonate (wild type enzyme, in 50 mM CHES (pH 9.0), at 30°C); Homo sapiens [Tsai 2010]

References:
[Hawwa 2009] Hawwa, R.; Aikens, J.; Turner, R.J.; Santarsiero, B.D.; Mesecar, A.D. Structural basis for thermostability revealed through the identification and characterization of a highly thermostable phosphotriesterase-like lactonase from Geobacillus stearothermophilus (2009), Arch. Biochem. Biophys., 488, 109-120.
[Ashani 2010] Ashani, Y.; Gupta, R.D.; Goldsmith, M.; Silman, I.; Sussman, J.L.; Tawfik, D.S.; Leader, H. Stereo-specific synthesis of analogs of nerve agents and their utilization for selection and characterization of paraoxonase (PON1) catalytic scavengers (2010), Chem. Biol. Interact., 187, 362-369.
[Otto 2010] Otto, T.C.; Kasten, S.A.; Kovaleva, E.; Liu, Z.; Buchman, G.; Tolosa, M.; Davis, D.; Smith, J.R.; Balcerzak, R.; Lenz, D.E.; Cerasoli, D.M. Purification and characterization of functional human paraoxonase-1 expressed in Trichoplusia ni larvae (2010), Chem. Biol. Interact., 187, 388-392.
[Renault 2010] Renault, F.; Carus, T.; Clery-Barraud, C.; Elias, M.; Chabriere, E.; Masson, P.; Rochu, D. Integrative analytical approach by capillary electrophoresis and kinetics under high pressure optimized for deciphering intrinsic and extrinsic cofactors that modulate activity and stability of human paraoxonase (PON1) (2010), J. Chromatogr. B, 878, 1346-1355.
[Carletti 2009] Carletti, E.; Jacquamet, L.; Loiodice, M.; Rochu, D.; Masson, P.; Nachon, F. Update on biochemical properties of recombinant Pseudomonas diminuta phosphotriesterase (2009), J. Enzyme Inhib. Med. Chem., 24, 1045-1055.
[Tsai 2010] Tsai, P.C.; Bigley, A.; Li, Y.; Ghanem, E.; Cadieux, C.L.; Kasten, S.A.; Reeves, T.E.; Cerasoli, D.M.; Raushel, F.M. Stereoselective hydrolysis of organophosphate nerve agents by the bacterial phosphotriesterase (2010), Biochemistry, 49, 7978-7987.
[Schofield 2010] Schofield, D.A.; Dinovo, A.A. Generation of a mutagenized organophosphorus hydrolase for the biodegradation of the organophosphate pesticides malathion and demeton-S (2010), J. Appl. Microbiol., 109, 548-557.
[Bayrak 2011] Bayrak, A.; Bayrak, T.; Demirpence, E.; Kilinc, K. Differential hydrolysis of homocysteine thiolactone by purified human serum (192)Q and (192)R PON1 isoenzymes (2011), J. Chromatogr. B, 879, 49-55.
[Valiyaveettil 2011b] Valiyaveettil, M.; Alamneh, Y.; Biggemann, L.; Soojhawon, I.; Farag, H.A.; Agrawal, P.; Doctor, B.P.; Nambiar, M.P. In vitro efficacy of paraoxonase 1 from multiple sources against various organophosphates (2011), Toxicol. In Vitro, 25, 905-913.
[Ng 2010] Ng, F.S.; Wright, D.M.; Seah, S.Y. Characterization of a phosphotriesterase-like lactonase from Sulfolobus solfataricus and its immobilization for disruption of quorum sensing (2010), Appl. Environ. Microbiol., 77, 1181-1186.
[Porzio 2007] Porzio, E.; Merone, L.; Mandrich, L.; Rossi, M.; Manco, G. A new phosphotriesterase from Sulfolobus acidocaldarius and its comparison with the homologue from Sulfolobus solfataricus (2007), Biochimie, 89, 625-636.
[Merone 2010] Merone, L.; Mandrich, L.; Porzio, E.; Rossi, M.; Müller, S.; Reiter, G.; Worek, F.; Manco, G. Improving the promiscuous nerve agent hydrolase activity of a thermostable archaeal lactonase (2010), Bioresour. Technol., 101, 9204-9212.
[Porzio 2013] Porzio, E.; Di, Gennaro, S.; Palma, A.; Manco, G. Mn2+ modulates the kinetic properties of an archaeal member of the PLL family (2013), Chem. Biol. Interact., 203, 251-256.
[Hiblot 2012a] Hiblot, J.; Gotthard, G.; Chabriere, E.; Elias, M. Structural and enzymatic characterization of the lactonase SisLac from Sulfolobus islandicus (2012), PLoS One, 7, e47028.
[Hiblot 2012b] Hiblot, J.; Gotthard, G.; Chabriere, E.; Elias, M. Characterisation of the organophosphate hydrolase catalytic activity of SsoPox (2012), Sci. Rep., 2, 779.
[Jeong 2014] Jeong, Y.S.; Choi, J.M.; Kyeong, H.H.; Choi, J.Y.; Kim, E.J.; Kim, H.S. Rational design of organophosphorus hydrolase with high catalytic efficiency for detoxifying a V-type nerve agent (2014), Biochem. Biophys. Res. Commun., 449, 263-267.
[Bajaj 2014] Bajaj, P.; Aggarwal, G.; Tripathy, R.K.; Pande, A.H. Interplay between amino acid residues at positions 192 and 115 in modulating hydrolytic activities of human paraoxonase 1 (2014), Biochimie, 105, 202-210.
[Bzdrenga 2014] Bzdrenga, J.; Hiblot, J.; Gotthard, G.; Champion, C.; Elias, M.; Chabriere, E. SacPox from the thermoacidophilic crenarchaeon Sulfolobus acidocaldarius is a proficient lactonase (2014), BMC Res. Notes, 7, 333.
[Kallnik 2014] Kallnik, V.; Bunescu, A.; Sayer, C.; Bräsen, C.; Wohlgemuth, R.; Littlechild, J.; Siebers, B. Characterization of a phosphotriesterase-like lactonase from the hyperthermoacidophilic crenarchaeon Vulcanisaeta moutnovskia (2014), J. Biotechnol., 190, 11-17.
[Hiblot 2015] Hiblot, J.; Bzdrenga, J.; Champion, C.; Chabriere, E.; Elias, M. Crystal structure of VmoLac, a tentative quorum quenching lactonase from the extremophilic crenarchaeon Vulcanisaeta moutnovskia (2015), Sci. Rep., 5, 8372.
[Bigley 2015] Bigley, A.N.; Mabanglo, M.F.; Harvey, S.P.; Raushel, F.M. Variants of phosphotriesterase for the enhanced detoxification of the chemical warfare agent VR (2015), Biochemistry, 54, 5502-5512 .
[Mabbitt 2016] Mabbitt, P.D.; Correy, G.J.; Meirelles, T.; Fraser, N.J.; Coote, M.L.; Jackson, C.J. Conformational disorganization within the active site of a recently evolved organophosphate hydrolase limits its catalytic efficiency (2016), Biochemistry, 55, 1408-1417 .
[Bigley 2018] Bigley, A.N.; Narindoshvili, T.; Xiang, D.F.; Raushel, F.M. Multiple reaction products from the hydrolysis of chiral and prochiral organophosphate substrates by the phosphotriesterase from Sphingobium sp. TCM1 (2018), Biochemistry, 57, 1842-1846 .
[Bigley 2019] Bigley, A.N.; Xiang, D.F.; Narindoshvili, T.; Burgert, C.W.; Hengge, A.C.; Raushel, F.M. Transition State Analysis of the Reaction Catalyzed by the Phosphotriesterase from Sphingobium sp. TCM1 (2019), Biochemistry, 58, 1246-1259 .
[Del Giudice 2016] Del Giudice, I.; Coppolecchia, R.; Merone, L.; Porzio, E.; Carusone, T.M.; Mandrich, L.; Worek, F.; Manco, G. An efficient thermostable organophosphate hydrolase and its application in pesticide decontamination (2016), Biotechnol. Bioeng., 113, 724-734 .
[Ashani 2016] Ashani, Y.; Leader, H.; Aggarwal, N.; Silman, I.; Worek, F.; Sussman, J.L.; Goldsmith, M. Invitro evaluation of the catalytic activity of paraoxonases and phosphotriesterases predicts the enzyme circulatory levels required for invivo protection against organophosphate intoxications (2016), Chem. Biol. Interact., 259, 252-256 .
[Aggarwal 2016] Aggarwal, G.; Prajapati, R.; Tripathy, R.K.; Bajaj, P.; Iyengar, A.R.; Sangamwar, A.T.; Pande, A.H. Toward understanding the catalytic mechanism of human paraoxonase 1 site-specific mutagenesis at position 192 (2016), PLoS ONE, 11, e0147999 .
[Yun 2017] Yun, H.; Yu, J.; Kim, S.; Lee, N.; Lee, J.; Lee, S.; Kim, N.D.; Yu, C.; Rho, J. Expression and purification of biologically active recombinant human paraoxonase 1 from a Drosophila S2 stable cell line (2017), Protein Expr. Purif., 131, 34-41 .
[Remy 2016] Remy, B.; Plener, L.; Poirier, L.; Elias, M.; Daude, D.; Chabriere, E. Harnessing hyperthermostable lactonase from Sulfolobus solfataricus for biotechnological applications (2016), Sci. Rep., 6, 37780 .